Data on one enzyme class from the literature (BRENDA)
Reaction: ATP + streptomycin = ADP + streptomycin 3''-phosphate

Walker, J.B.; Skorvaga, M. Phosphorylation of streptomycin and dihydrostreptomycin by Streptomyces. Enzymatic synthesis of different diphosphorylated derivatives (1973), J. Biol. Chem., 248, 2435-2440.
Organisms: Streptomyces griseus
Substrates and products: ATP + 3'-deoxydihydrostreptomycin -> ADP + 3'-deoxydihydrostreptomycin 3''-phosphate; ATP + dihydrostreptomycin -> ADP + dihydrostreptomycin 3''-phosphate; ATP + streptomycin -> ADP + streptomycin 3''-phosphate

Walker, J.B.; Walker, M.S. ATP:streptomycin 3'‘-phosphotransferase (1975), Methods Enzymol., 43, 632-634.
Organisms: Streptomyces griseus
Substrates and products: ATP + 3'-deoxydihydrostreptomycin 6-phosphate -> ADP + 3'-deoxydihydrostreptomycin 3'',6-diphosphate; ATP + dihydrostreptomycin 6-phosphate -> ADP + dihydrostreptomycin 3'',6-diphosphate; ATP + streptomycin -> ADP + streptomycin 3''-phosphate; ATP + streptomycin 6-phosphate -> ADP + streptomycin 3'',6-diphosphate; no activity with dihydrostreptomycin 3'alpha,6-diphosphate, dihydrostreptomycin 3'alpha-phosphate
Source tissue: mycelium
Thermal stability: 2 °C (8 h, almost complete inactivation, crude enzyme extract)
Storage: stable in frozen mycelial pads or in frozen extracts

Heinzel, P.; Werbitzky, O.; Distler, J.; Piepersberg, W. A second streptomycin resistance gene from Streptomyces griseus codes for streptomycin-3-phosphotransferase. Relationships between antibiotic and protein kinases (1988), Arch. Microbiol., 150, 184-192.
Organisms: Streptomyces griseus, Streptomyces griseus N1-3-11
Substrates and products: ATP + streptomycin -> ADP + streptomycin 3''-phosphate [Streptomyces griseus, Streptomyces griseus N1-3-11]
Subunits: 29000, calculation from nucleotide sequence [Streptomyces griseus]
Molecular weight: 29000 Da (29000, calculation from nucleotide sequence) [Streptomyces griseus]

Enzyme: EC 2.7.1.87: streptomycin 3''-kinase.
Class: Transferases > Transferring phosphorus-containing groups > Phosphotransferases with an alcohol group as acceptor
Synonyms: kinase, streptomycin 3''- (phosphorylating), SM 3'-phosphotransferase, SPH, streptomycin 3''-phosphotransferase, streptomycin 6-kinase, streptomycin 6-phosphotransferase
Walker 1973, Protein: ATCC 10971
Walker 1975, Protein: ATCC 10971
Heinzel 1988, Protein: N1-3-11 [Streptomyces griseus, Streptomyces griseus N1-3-11]